actin-binding protein IPP
KEGG ortholog K13956
Symbol: IPP, KLHL27

[Functional classification]
  KEGG Orthology (KO) > Brite Hierarchies > Protein families: genetic information processing > Ubiquitin system
  Ubiquitin system > Ubiquitin ligases (E3) > Multi subunit type E3 > Cul3 complex > Adoptor and target recognizing subunit (BTB)

[Genes in model organisms]
  Homo sapiens (human): KLHL27
  Mus musculus (house mouse): Ipp
  Drosophila melanogaster (fruit fly): CG9426
  Rattus norvegicus (rat): Ipp
  Danio rerio (zebrafish): klhl27

[References]
  Kim IF et al. Isolation and characterization of IPP, a novel human gene encoding an actin-binding, kelch-like protein. Gene 228:73-83 (1999) doi:10.1016/S0378-1119(99)00006-2
